Minocycline
Rattus norvegicus, Comparative Toxicogenomics Database, MeSH D008911

Minocycline results in decreased expression of protein:
- Bax, Icam1, Tp53 (PMID 15172883)
- Casp1, Casp12 (PMID 14998631)
- Mmp2 (PMID 11835378)
- Mmp9 (PMID 16846501)

Minocycline results in decreased expression of mRNA:
- Casp1, Casp12, Casp3, Casp7, Casp8, Casp9 (PMID 14998631)
- Tnf (PMID 14588118)

Minocycline results in decreased activity of protein:
- Mmp2, Mmp9 (PMID 16846501)
- Casp3 (PMID 14588118)
- Tpo (PMID 26884060)

Minocycline results in increased expression of mRNA:
- Bcl2 (PMID 15004018)
- Il10 (PMID 14588118)
- Tgfb1 (PMID 32234516)

Minocycline results in increased phosphorylation of protein:
- Eif2ak3, Eif2s1, Ern1 (PMID 22245251)

Minocycline results in increased expression of protein:
- Bcl2 (PMID 15004018)
- Xiap (PMID 14998631)

Minocycline results in decreased secretion of protein:
- Cycs (PMID 14998631)

Minocycline affects the secretion of protein:
- Il1b (PMID 16386803)

Interactions in context:
- Minocycline inhibits the reaction [HTT protein mutant form results in increased secretion of and results in increased localization of AIFM1 protein] (PMID 12930891)
- Minocycline inhibits the reaction [APP protein alternative form results in increased activity of CASP12 protein] (PMID 17406652)
- Minocycline inhibits the reaction [APP protein alternative form results in increased phosphorylation of EIF2AK2 protein] (PMID 17406652)
- Minocycline inhibits the reaction [APP protein alternative form results in increased phosphorylation of EIF2S1 protein] (PMID 17406652)
- Minocycline inhibits the reaction [Paclitaxel results in increased expression of ATF3 protein] (PMID 21050491)
- Minocycline inhibits the reaction [Paraquat results in increased expression of ATF6 protein] (PMID 22245251)
- Minocycline inhibits the reaction [cypermethrin results in decreased expression of ATP5PD protein] (PMID 21561882)
- [Minocycline results in increased expression of BCL2 protein] which binds to BAK1 protein (PMID 15004018)
- Minocycline inhibits the reaction [Sodium Azide affects the localization of BAX protein] (PMID 15004018)
- [Minocycline results in increased expression of BCL2 protein] which binds to BAX protein (PMID 15004018)
- [Minocycline results in increased expression of BCL2 protein] which binds to BID protein (PMID 15004018)
- Sodium Azide inhibits the reaction [Minocycline results in increased expression of BCL2 protein] (PMID 15004018)
- Minocycline inhibits the reaction [HTT protein mutant form results in increased cleavage of and results in increased activity of BID protein] (PMID 12930891)
- Minocycline inhibits the reaction [HTT protein mutant form results in increased activity of CASP1 protein] (PMID 12930891)
- Minocycline results in decreased degradation of [Paraquat results in increased expression of CASP12 protein] (PMID 22245251)
- Minocycline inhibits the reaction [HTT protein mutant form results in increased activity of CASP3 protein] (PMID 12930891)
- Minocycline inhibits the reaction [Morphine results in increased activity of CASP3 protein] (PMID 20711699)
- Minocycline inhibits the reaction [Paraquat results in increased cleavage of CASP3 protein] (PMID 22245251)
- Minocycline inhibits the reaction [sodium arsenite results in increased cleavage of CASP3 protein] (PMID 35939230)
- Minocycline inhibits the reaction [Sodium Azide results in increased activity of CASP3 protein] (PMID 15004018)
- Minocycline results in decreased expression of and results in decreased activity of CASP3 protein (PMID 14998631)
- Minocycline results in decreased expression of and results in decreased activity of CASP7 protein (PMID 14998631)
- Minocycline inhibits the reaction [HTT protein mutant form results in increased activity of CASP8 protein] (PMID 12930891)
- Minocycline inhibits the reaction [sodium arsenite results in increased cleavage of CASP8 protein] (PMID 35939230)
- Minocycline results in decreased expression of and results in decreased activity of CASP8 protein (PMID 14998631)
- Minocycline inhibits the reaction [HTT protein mutant form results in increased activity of CASP9 protein] (PMID 12930891)
- Minocycline results in decreased expression of and results in decreased activity of CASP9 protein (PMID 14998631)
- Minocycline inhibits the reaction [Cocaine results in increased secretion of CYCS protein] (PMID 21424555)
- Minocycline inhibits the reaction [HTT protein mutant form results in increased secretion of CYCS protein] (PMID 12930891)
- Minocycline inhibits the reaction [Paraquat results in increased expression of DDIT3 protein] (PMID 22245251)
- Minocycline inhibits the reaction [HTT protein mutant form results in increased secretion of DIABLO protein] (PMID 12930891)
- Minocycline results in decreased secretion of and results in decreased expression of DIABLO protein (PMID 14998631)
- Minocycline inhibits the reaction [cypermethrin results in increased expression of GJC2 protein modified form] (PMID 21561882)
- Minocycline inhibits the reaction [Poly C results in increased expression of GRIA1 mRNA] (PMID 19660546)
- Minocycline inhibits the reaction [Poly C results in increased expression of GRIN2A mRNA] (PMID 19660546)
- Minocycline inhibits the reaction [Poly C results in increased expression of GRIN2C mRNA] (PMID 19660546)
- Minocycline inhibits the reaction [Paraquat results in increased expression of HSPA5 protein] (PMID 22245251)
- Minocycline inhibits the reaction [cypermethrin results in increased expression of HSPD1 protein] (PMID 21561882)
- Minocycline inhibits the reaction [Kainic Acid results in increased secretion of IL1B protein] (PMID 11306611)
- Minocycline inhibits the reaction [lead acetate results in increased secretion of IL1B protein] (PMID 22952811)
- Minocycline inhibits the reaction [manganese chloride results in increased expression of IL1B protein] (PMID 18836210)
- Minocycline inhibits the reaction [Paclitaxel results in increased expression of IL1B protein] (PMID 38459698)
- Minocycline inhibits the reaction [Toluene results in increased expression of IL1B mRNA] (PMID 32234516)
- Minocycline inhibits the reaction [cypermethrin results in increased expression of INA protein] (PMID 21561882)
- Minocycline inhibits the reaction [cypermethrin results in increased expression of MAPKAPK5 protein] (PMID 21561882)
- Minocycline inhibits the reaction [Paclitaxel results in increased expression of MLKL protein] (PMID 38459698)
- Minocycline inhibits the reaction [lead acetate results in increased expression of NOS2 protein] (PMID 22952811)
- Minocycline inhibits the reaction [Lipopolysaccharides results in increased expression of NOS2 mRNA] (PMID 15485488)
- Minocycline inhibits the reaction [Lipopolysaccharides results in increased expression of NOS2 protein] (PMID 15485488)
- Minocycline inhibits the reaction [manganese chloride results in increased expression of NOS2 protein] (PMID 18836210)
- Minocycline inhibits the reaction [cypermethrin results in decreased expression of PAFAH1B2 protein] (PMID 21561882)
- Minocycline inhibits the reaction [Morphine results in increased expression of PTGS1 mRNA] (PMID 18706994)
- Minocycline inhibits the reaction [Paclitaxel results in increased expression of RIPK3 protein] (PMID 38459698)
- Minocycline inhibits the reaction [cypermethrin results in decreased expression of SNAP25 protein] (PMID 21561882)
- Minocycline inhibits the reaction [cypermethrin results in decreased expression of STMN1 protein] (PMID 21561882)
- Minocycline inhibits the reaction [Toluene results in decreased expression of TGFB1 mRNA] (PMID 32234516)
- Minocycline inhibits the reaction [lead acetate results in increased secretion of TNF protein] (PMID 22952811)
- Minocycline inhibits the reaction [Lipopolysaccharides results in increased expression of TNF mRNA] (PMID 15485488)
- Minocycline inhibits the reaction [manganese chloride results in increased expression of TNF protein] (PMID 18836210)
- Minocycline inhibits the reaction [Paclitaxel results in increased expression of TNF protein] (PMID 38459698)
- Minocycline inhibits the reaction [Paraquat results in increased expression of XBP1 protein] (PMID 22245251)

Effects on cell and tissue processes:
- Minocycline inhibits the reaction [Toluene affects action potential], in Prefrontal Cortex, Pyramidal Cells (PMID 32234516)
- Minocycline results in decreased apoptotic DNA fragmentation, in Cerebellum, Neurons, Cells, Cultured (PMID 15569265)
- Minocycline results in decreased apoptotic DNA fragmentation, in Spinal Cord (PMID 14588118)
- 2-(4-morpholinyl)-8-phenyl-4H-1-benzopyran-4-one inhibits the reaction [Minocycline results in decreased apoptotic process], in Cerebellum, Neurons, Cells, Cultured (PMID 15569265)
- [Minocycline co-treated with Dizocilpine Maleate] results in decreased apoptotic process, in Retina, Cell Line (PMID 15304547)
- Minocycline inhibits the reaction [Cocaine results in increased apoptotic process], in Heart, Muscle Cells (PMID 21424555)
- Minocycline inhibits the reaction [Lipopolysaccharides results in increased apoptotic process], in Neurons, Cells, Cultured (PMID 15485488)
- Minocycline inhibits the reaction [Morphine results in increased apoptotic process], in Cerebral Cortex (PMID 20711699)
- Minocycline inhibits the reaction [Morphine results in increased apoptotic process], in Spinal Cord (PMID 20711699)
- Minocycline results in decreased apoptotic process, in Spinal Cord, Oligodendroglia (PMID 14999069)
- Minocycline results in decreased apoptotic process, in Spinal Cord, Microglia (PMID 14999069)
- Minocycline results in decreased apoptotic process, in Kidney (PMID 15172883)
- Minocycline results in decreased apoptotic process, in Retina, Cell Line (PMID 15304547)
- Minocycline results in decreased apoptotic process, in PC12 Cells (PMID 15304547)
- Minocycline results in decreased apoptotic process, in Cerebellum, Neurons, Cells, Cultured (PMID 15569265)
- Minocycline results in decreased apoptotic process, in Heart Ventricles, Muscle Cells, Cells, Cultured (PMID 14998631)
- Minocycline results in decreased apoptotic process, in Olfactory Receptor Neurons, Cells, Cultured (PMID 15485488)
- Wortmannin inhibits the reaction [Minocycline results in decreased apoptotic process], in Cerebellum, Neurons, Cells, Cultured (PMID 15569265)
- Minocycline inhibits the reaction [Paclitaxel results in increased behavioral response to pain], in Foot (PMID 38459698)
- Minocycline inhibits the reaction [3-nitropropionic acid results in increased cell death], in Neostriatum, Neurons, Cell Line (PMID 12930891)
- Minocycline inhibits the reaction [APP protein alternative form results in increased cell death], in PC12 Cells (PMID 17406652)
- Minocycline inhibits the reaction [Etoposide results in increased cell death], in Neostriatum, Neurons, Cell Line (PMID 12930891)
- Minocycline inhibits the reaction [HTT protein mutant form results in increased cell death], in Neostriatum, Neurons, Cell Line (PMID 12930891)
- Minocycline results in decreased cell death, in Spinal Cord, Axons (PMID 14999069)
- Minocycline results in decreased cell death, in Spinal Cord (PMID 14588118)
- Minocycline results in decreased cell death, in Heart (PMID 14998631)
- Minocycline results in decreased cell death, in Cerebral Cortex, Neurons, Cells, Cultured (PMID 15862784)
- Minocycline inhibits the reaction [sodium arsenite results in decreased cellular metabolic process], in PC12 Cells (PMID 35939230)
- Minocycline results in decreased cellular respiration, in Brain, Mitochondria (PMID 15964487)
- Minocycline inhibits the reaction [Toluene results in increased glial cell activation], in Prefrontal Cortex, Neuroglia (PMID 32234516)
- Minocycline results in decreased leukocyte chemotaxis, in Kidney (PMID 15172883)
- Minocycline results in decreased macrophage activation, in Cerebellum, Microglia (PMID 15589038)
- Minocycline inhibits the reaction [Cocaine results in increased MAPK cascade], in Heart, Muscle Cells (PMID 21424555)
- Minocycline results in decreased MAPK cascade, in Cerebellum, Neurons, Cells, Cultured (PMID 15569265)
- Minocycline inhibits the reaction [Toluene results in decreased memory] (PMID 32234516)
- Minocycline inhibits the reaction [Paclitaxel results in increased microglial cell activation], in Spinal Cord Dorsal Horn (PMID 38459698)
- Minocycline results in decreased monoatomic ion transport, in Brain, Mitochondria (PMID 15964487)
- Minocycline inhibits the reaction [Paclitaxel results in increased necroptotic process], in Spinal Cord Dorsal Horn (PMID 38459698)
- Minocycline inhibits the reaction [lead acetate results in increased negative regulation of long-term synaptic potentiation], in Hippocampus, Neurons (PMID 22952811)
- Minocycline results in decreased neuron apoptotic process, in Neostriatum, Neurons, Cells, Cultured (PMID 19807907)
- Minocycline results in decreased neuron apoptotic process, in Brain, Neurons (PMID 19807907)
- Minocycline results in increased neuron apoptotic process, in Neostriatum, Astrocytes, Cells, Cultured (PMID 19807907)
- Minocycline results in increased neuron apoptotic process, in Neostriatum, Neurons, Cells, Cultured (PMID 19807907)
- Minocycline inhibits the reaction [lead acetate results in increased positive regulation of apoptotic process], in Hippocampus, Neurons, Cells, Cultured (PMID 22952811)
- Minocycline inhibits the reaction [lead acetate results in increased positive regulation of microglial cell activation], in Cerebral Cortex, Microglia, Cells, Cultured (PMID 22952811)
- Minocycline inhibits the reaction [[sodium arsenite affects reactive oxygen species metabolic process] which results in increased abundance of Reactive Oxygen Species], in PC12 Cells (PMID 35939230)
- Minocycline inhibits the reaction [HTT protein mutant form results in decreased regulation of mitochondrial membrane potential], in Neostriatum, Neurons, Cell Line (PMID 12930891)
- Minocycline results in decreased regulation of mitochondrial membrane potential, in Brain, Mitochondria (PMID 15964487)
- Minocycline inhibits the reaction [Cocaine results in increased response to oxidative stress], in Heart, Muscle Cells (PMID 21424555)
- Minocycline results in decreased response to oxidative stress, in Cerebral Cortex, Neurons, Cells, Cultured (PMID 15862784)
